MNXR100314: Glycine betaine transport via ABC system

Reaction: H(+) (MNXM1) [side 1] + glycine betaine (MNXM289) [side 1] + ADP (MNXM40333) [side 1] + phosphate (MNXM9) [side 1] = glycine betaine (MNXM289) [side 2] + ATP (MNXM3) [side 1] + H2O (WATER) [side 1]
Mass and charge balanced. Transport between compartments.
EC numbers: 3.A.1.12.-

The same reaction in each source database:
- BiGG GLYBabc (Glycine betaine transport via ABC system): ADP C10H12N5O10P2 [cytosol] + Glycine betaine [cytosol] + H+ [cytosol] + Phosphate [cytosol] = ATP C10H12N5O13P3 [cytosol] + H2O H2O [cytosol] + Glycine betaine [extracellular]
- BiGG GLYBabcpp (Glycine betaine transport via ABC system (periplasm)): ADP C10H12N5O10P2 [cytosol] + Glycine betaine [cytosol] + H+ [cytosol] + Phosphate [cytosol] = ATP C10H12N5O13P3 [cytosol] + H2O H2O [cytosol] + Glycine betaine [periplasm]
- MetaCyc TRANS-RXN-283: glycine betaine [outside] + ATP [inside] + H2O [inside] => glycine betaine [inside] + phosphate [inside] + H+ [inside] + ADP [inside]
- ModelSEED rxn05181 (Glycine betaine transport via ABC system; Betaine-ABC transport; GLYBabc; betaine ABC transporter permease and substrate binding protein; glycine betaine transport via ABC system): H2O [inside] + ATP [inside] + BET [outside] = ADP [inside] + Phosphate [inside] + H+ [inside] + BET [inside]
- ModelSEED rxn08637 (Glycine betaine transport via ABC system (periplasm); Betaine-ABC transport; GLYBabcpp; Glycine betaine transport via ABC system; betaine ABC transporter permease and substrate binding protein; glycine betaine transport via ABC system): H2O [inside] + ATP [inside] + BET [outside] = ADP [inside] + Phosphate [inside] + H+ [inside] + BET [inside]
- ModelSEED rxn11216 (betaine ABC transporter permease and substrate binding protein; Betaine-ABC transport; Glycine betaine transport via ABC system; glycine betaine transport via ABC system; rll_78): H2O [inside] + ATP [inside] + BET [outside] = ADP [inside] + Phosphate [inside] + H+ [inside] + BET [inside]
- VMH GLYBabc: Water [cytosol] + ATP [cytosol] + glycine betaine [extracellular] => h [cytosol] + ADP [cytosol] + hydrogenphosphate [cytosol] + glycine betaine [cytosol]
- VMH GLYBabcpp: Water [cytosol] + ATP [cytosol] + glycine betaine [periplasm] => h [cytosol] + ADP [cytosol] + hydrogenphosphate [cytosol] + glycine betaine [cytosol]
